Biochemistry and Crystal Structure of Ectoine Synthase: A Metal-Containing Member of the Cupin Superfamily
Biochemistry and Crystal Structure of Ectoine Synthase: A Metal-Containing Member of the Cupin Superfamily. Nils Widderich, et al. PLoS One. 2016;11(3):e0151285. PMC4795551, Fig 1

Scheme of the ectoine and 5-hydroxyectoine biosynthetic pathway [, , ].

Text mining of the figure suggests these Homo sapiens genes: STAB2
